Itgal: innate immunity interactions
Curated in InnateDB. Organism: Mus musculus.

Hsp90b1 interacts with Itgal (physical association). anti tag coimmunoprecipitation, epithelial cell, embryonic kidney cell line, PMID 22223641